Relations of Homo sapiens GOLGA6L6 in Comparative Toxicogenomics Database, through Pathway Commons

GOLGA6L6 is affected by chloropicrin [PMID 26352163]; crocidolite asbestos [PMID 29523930]; silicon dioxide [PMID 25895662]; sodium arsenite [PMID 21925251].